ADH7, alcohol dehydrogenase 7 (class IV), mu or sigma polypeptide (Macaca mulatta)

Lipid-related gene in the LIPID MAPS Proteome Database (LMP013735). Gene ID 708520.

Alternate names: alcohol dehydrogenase 7 (class IV), mu or sigma polypeptide;
Map Location: chromosome:5